Compound: 2-Methyl-3-hydroxy-5-formylpyridine-4-carboxylate
KEGG compound C06050
Also called: 5-Formyl-3-hydroxy-2-methylpyridine-4-carboxylate

Properties:
  Formula: C8H7NO4
  Exact mass: 181.0375
  Mol weight: 181.15

Reactions:
  4-Pyridoxate + Acceptor <=> 2-Methyl-3-hydroxy-5-formylpyridine-4-carboxylate + Reduced acceptor (R02993, EC 1.1.99.42)
  3-Hydroxy-2-methylpyridine-4,5-dicarboxylate + NADH + H+ <=> 2-Methyl-3-hydroxy-5-formylpyridine-4-carboxylate + H2O + NAD+ (R04524, EC 1.2.1.100)

Pathways:
  Vitamin B6 metabolism (map00750)
  Microbial metabolism in diverse environments (map01120)

Cross-references:
  PubChem: 8321
  NIKKAJI: J101.922H
